Defective GSS causes GSS deficiency

Organism: Homo sapiens
Source: Reactome R-HSA-5579006

In mammalian cells, many antioxidant defence systems exist which protect cells from subsequent exposure to oxidant stresses. One antioxidant is glutathione (GSH), a tripeptide present in virtually all cells that regulates the intracellular redox state and protects cells from oxidative injury. It is metabolised via the gamma-glutamyl cycle, which is catalysed by six enzymes. In man, hereditary deficiencies have been found in five of the six enzymes. Glutathione synthetase deficiency is the most frequently recognised disorder. Defects in GSS can cause glutathione synthetase deficiency (GSSD aka 5-oxoprolinase deficiency, MIM:266130), a severe autosomal recessive disorder characterised by an increased rate of haemolysis, 5-oxoprolinuria, CNS damage and recurrent bacterial infections. In this condition, decreased levels of cellular glutathione result in overstimulation of gamma-glutamylcysteine synthesis and its subsequent conversion to 5-oxoproline. Glutathione synthetase deficiency can be classed as mild, moderate or severe (Ristoff & Larsson 2007, Aoyama & Nakaki 2013).
Evidence (PubMed): 17397529, 24145751

Part of: Metabolic disorders of biological oxidation enzymes

Steps:

Reaction 1: Defective GSS does not synthesize GSH
Failed reaction: it does not take place, and no products form. Normal inputs: L-glycine + gGluCys + ATP
Compartment: cytosol
Defective catalyst: GSS mutants:GSS mutants:Mg2+:Mg2+, lacking its normal glutathione synthase activity (EC 6.3.2.3)
In the second step in glutathione formation, gamma-glutamylcysteine (gGluCys) ligates with glycine (Gly) to form glutathione (GSH), catalysed by glutathione synthetase (GSS), a homodimeric enzyme present in the cytosol. Defects in GSS can cause glutathione synthetase deficiency (GSSD aka 5-oxoprolinase deficiency, MIM:266130), a severe, autosomal recessive disorder characterised by an increased rate of haemolysis, 5-oxoprolinuria and defective function of the central nervous system. In this condition, decreased levels of cellular glutathione result in overstimulation of gamma-glutamylcysteine synthesis and its subsequent conversion to 5-oxoproline. Mutations causing severe GSSD include R164Q, R267W, R283C, R125C and P314L (Shi et al. 1996).
Where:
  L-glycine = glycine zwitterion
  gGluCys = L-gamma-glutamyl-L-cysteinate(1-)
  GSS mutants:GSS mutants:Mg2+:Mg2+ = complex of 2 Mg2+, 2 GSS mutants
  GSS mutants = any of GSS P314L, GSS R125C, GSS R164Q, GSS R267W, GSS R283C
Evidence (PubMed): 8896573

Participating genes (1): GSS